Pathway figure: Investigation of the mechanism of Buyang Huanwu decoction in improving learning and memory impairment in Alzheimer's disease mice based on lipidomics
Paper: Investigation of the mechanism of Buyang Huanwu decoction in improving learning and memory impairment in Alzheimer's disease mice based on lipidomics. Jing Jiang, et al. J Nat Med. 2025 Apr 7;79(3). PMC12058831, F5
Candidate Homo sapiens genes, from OCR of the figure and alias matching: GNPAT, AGPS, CHPT1

Caption: The role of PPARγ pathway in lipid regulation
